CADBIOM model for the canonical TGFB pathway
An integrative modeling framework reveals plasticity of TGF-β signaling. Geoffroy Andrieux, et al. BMC Syst Biol. 2014;8:30-30. PMC4007780, F1

CADBIOM model for the canonical TGF-β pathway. (A) Schematic representation of the canonical pathway. Binding of TGF-β to the receptor induces recruitment and phosphorylation of Smad2/3. Activated Smad2/3 heterodimerizes with Smad4 and the complex migrates to nucleus where it regulates gene transcription. (B) Two examples of translations from the PID database (left) into the CADBIOM representation (right). Top: interaction of Smad2/3 with Smad4. The CADBIOM representation uses two transitions from a component toward the complex, conditioned by the presence of the other component and leading to the synchronization of the transition. The same event h1 is associated with the two transitions that occur simultaneously. Bottom: migration of the Smad complex to the nucleus. The CADBIOM representation uses a transition between the two places “SMAD3_SMAD4_active_cytoplasm” and “SMAD3_SMAD4_active_nucleus” conditioned by the presence of importins within the guard. The event h1 indicates the timing of the transition. (C) CADBIOM illustration of the canonical pathway after integration of the three PID pathways: “TGF-β receptor signaling” (PID Ref: tgfbrpathway), “regulation of cytoplasmic and nuclear Smad2/3 signaling” (PID Ref: Smad2-3pathway) and “regulation of nuclear Smad2/3 signaling” (PID Ref: Smad2-3nuclearpathway).

Text mining of the figure suggests these Homo sapiens genes: HT, AR, TRAP1, TG, SMURF2
